Organism: not recorded
Copies in the complex: 2

Reactions catalysed:
GDP-L-fucose + NADP <=> GDP-4-Dehydro-6-deoxy-D-mannose + NADPH

Enzyme or complex: GDP-L-fucose synthase (Tissue specific transplantation antigen P35B, TSTA3, UniProt F1MM38)